Relations of Homo sapiens SNORD113-7 in Comparative Toxicogenomics Database, through Pathway Commons

SNORD113-7 is affected by valproic acid [PMID 29154799].